Curated chemical-gene interactions, Comparative Toxicogenomics Database
Organism: Mus musculus

Effects on cell and tissue processes:
- [aristolochic acid I affects regulation of primary metabolic process] which affects the abundance of the compound, in Testis (PMID 31009690)

Compound: 6-hydroxyhexanoic acid (MeSH C039565)
